citral
Rattus norvegicus, Comparative Toxicogenomics Database, MeSH C007076

Citral results in decreased activity of protein:
- Cyp2b1 (PMID 9242356)

Citral results in increased activity of protein:
- Nqo1 (PMID 29389585)

Interactions in context:
- citral inhibits the reaction [Diethylnitrosamine results in increased expression of AFP protein] (PMID 32302048)
- ALDH1A2 protein results in increased oxidation of citral (PMID 23220587)
- citral inhibits the reaction [Diethylnitrosamine results in decreased expression of CAT protein] (PMID 32302048)
- citral inhibits the reaction [Diethylnitrosamine results in increased expression of CEACAM20 protein] (PMID 32302048)
- citral inhibits the reaction [Diethylnitrosamine results in increased expression of CYB5A protein] (PMID 32302048)
- citral inhibits the reaction [Diethylnitrosamine results in increased expression of GPT protein] (PMID 32302048)
- citral inhibits the reaction [Diethylnitrosamine results in decreased expression of GSR protein] (PMID 32302048)
- citral inhibits the reaction [Diethylnitrosamine results in increased expression of PCNA protein] (PMID 32302048)
- citral inhibits the reaction [Diethylnitrosamine results in increased expression of POR protein] (PMID 32302048)

Effects on cell and tissue processes:
- [citral co-treated with caprylic aldehyde] results in increased detection of chemical stimulus involved in sensory perception of smell (PMID 14570560)
- [[citral co-treated with caprylic aldehyde] results in increased detection of chemical stimulus involved in sensory perception of smell] which results in increased susceptibility to caprylic aldehyde (PMID 14570560)
- [[citral co-treated with caprylic aldehyde] results in increased detection of chemical stimulus involved in sensory perception of smell] which results in increased susceptibility to citral (PMID 14570560)
- citral inhibits the reaction [[Diethylnitrosamine affects glutathione metabolic process] which results in decreased abundance of Glutathione], in Plasma (PMID 32302048)
- citral inhibits the reaction [[Diethylnitrosamine affects L-ascorbic acid metabolic process] which results in decreased abundance of Ascorbic Acid], in Plasma (PMID 32302048)
- citral inhibits the reaction [[Diethylnitrosamine affects lipid catabolic process] which results in increased abundance of Thiobarbituric Acid Reactive Substances], in Plasma (PMID 32302048)
- citral results in decreased membrane lipid catabolic process, in Liver (PMID 29389585)
- [citral co-treated with caprylic aldehyde] results in increased olfactory behavior (PMID 14570560)
- citral inhibits the reaction [Diethylnitrosamine results in increased protein oxidation], in Plasma (PMID 32302048)
- [citral results in decreased reactive oxygen species metabolic process] which results in decreased abundance of Reactive Oxygen Species, in Liver (PMID 29389585)
- citral inhibits the reaction [Acetylcholine results in increased uterine smooth muscle contraction], in Uterus (PMID 30447181)
- citral inhibits the reaction [Oxytocin results in increased uterine smooth muscle contraction], in Uterus (PMID 30447181)
- citral inhibits the reaction [Potassium Chloride results in increased uterine smooth muscle contraction], in Uterus (PMID 30447181)
- citral inhibits the reaction [Serotonin results in increased uterine smooth muscle contraction], in Uterus (PMID 30447181)
